# FUN14 domain-containing protein 1
KEGG ortholog K17986
Symbol: FUNDC1

[Pathways]
* Mitophagy - animal (map04137)

[Functional classification]
* KEGG Orthology (KO) > Brite Hierarchies > Protein families: genetic information processing > Membrane trafficking
* KEGG Orthology (KO) > Brite Hierarchies > Protein families: genetic information processing > Mitochondrial biogenesis
* Membrane trafficking > Autophagy > Mitophagy > Other mitophagy associated  proteins
* Mitochondrial biogenesis > Mitochondrial quality control factors > Mitophagy factors > Parkin-independent mechanism factors

[Genes in model organisms]
* Homo sapiens (human): FUNDC1
* Mus musculus (house mouse): Fundc1
* Drosophila melanogaster (fruit fly): CG12511, CG5676
* Caenorhabditis elegans (nematode): fndc-1
* Rattus norvegicus (rat): Fundc1
* Danio rerio (zebrafish): fundc1

[References]
* Liu L et al. Mitochondrial outer-membrane protein FUNDC1 mediates hypoxia-induced mitophagy in mammalian cells. Nat Cell Biol 14:177-85 (2012) doi:10.1038/ncb2422
